Candidate Homo sapiens genes, from OCR of the figure and alias matching: ERBB2, FYN, PTEN, RAC1
Candidate Mus musculus genes, from OCR of the figure and alias matching: Erbb2, Fyn, ras, Pten, Rac1

Caption: Signaling cascades mediated by plexin-A and plexin-B, and their crosstalk with oncogenic pathways in gliomas. Plexin-As serve as coreceptors for neuropilins to transduce signals of class 3 semaphorins. Fyn is activated upon semaphorin stimulation, which phosphorylates cyclin-dependent kinase-5 (Cdk5) and in turn collapse response mediator protein (CRMP). Cdk5 also phosphorylates isoform A of phosphatidylinositol 3-kinase enhancer (PIKE-A), which is a pro-oncogenic and antiapoptotic factor that activates AKT and promotes glioma cell growth, migration, and invasion. Stimulation of plexin-B with semaphorins causes recruitment of active Rac1 to the Cdc42/Rac interactive binding (CRIB) domain in the cytoplasmic tail, leading to sequestration of Rac1-GTP from its effector p21-activated kinase (PAK) and suppression of its downstream signalings. Stimulation of plexin-B also promotes the recruitment of Rac1 to Rho GDP-dissociation inhibitor (RhoGDI) α, which sequesters Rac1 and shuttles it from the membrane to the cytosol to prevent activation. The PDZ domain binding motif at the C-terminus of plexin-B interacts with PDZ domain containing Rho guanine nucleotide exchange factors (PDZ-RhoGEF), which promotes RhoA activation. RhoA-GTP can signal to Raf and activate the MAPK pathway. The GTPase activating protein (GAP) domain in the cytoplasmic tail of plexin-A and -B is activated upon semaphorin stimulation and Rnd1 binding, leading to inactivation of R-Ras and PI3K signaling but derepression of PTEN activities.
Paper: The Role of Semaphorins and Their Receptors in Gliomas. Janice Wai Sze Law, et al. J Signal Transduct. 2012;2012:902854. PMC3461631, F2
Pathway figure: Signaling cascades mediated by plexin-A and plexin-B, and their crosstalk with oncogenic pathways in gliomas
